mannosyltransferase
KEGG ortholog K03854
Symbol: KTR
EC: 2.4.1.-

Functional classification:
- KEGG Orthology (KO) > Brite Hierarchies > Protein families: metabolism > Glycosyltransferases
- Enzymes > 2. Transferases > 2.4  Glycosyltransferases > 2.4.1  Hexosyltransferases > 2.4.1.-
- Glycosyltransferases > Glycan extension > Yeast mannan chain

Genes in model organisms:
- Saccharomyces cerevisiae (budding yeast): KTR4, KTR7, YUR1, KTR2, KTR5
- Schizosaccharomyces pombe (fission yeast): omh4, omh5

Cross-references:
- GO: 0000030
- CAZy: GT15
